MNXR160788: Phosphatidylinositol 4-kinase (20:5(5Z,8Z,11Z,14Z,17Z)/16:0)

Reaction: Phosphatidylinositol(20:5(5Z,8Z,11Z,14Z,17Z)/16:0) (MNXM1093621) + ATP (MNXM3) = 1-Phosphatidyl-1D-myo-inositol 4-phosphate(20:5(5Z,8Z,11Z,14Z,17Z)/16:0) (MNXM1093677) + ADP (MNXM40333)
Not balanced or not checked.
Compounds:
- Phosphatidylinositol(20:5(5Z,8Z,11Z,14Z,17Z)/16:0) (MNXM1093621; biggM:pail205n3160)
- ATP (MNXM3; chebi:30616), C10H12N5O13P3, charge -4, SMILES NC1=NC=NC2=C1N=CN2[C@@H]1O[C@H](COP(=O)([O-])OP(=O)([O-])OP(=O)([O-])[O-])[C@@H](O)[C@H]1O
- 1-Phosphatidyl-1D-myo-inositol 4-phosphate(20:5(5Z,8Z,11Z,14Z,17Z)/16:0) (MNXM1093677; biggM:pail4p205n3160)
- ADP (MNXM40333; chebi:456216), C10H12N5O10P2, charge -3, SMILES NC1=NC=NC2=C1N=CN2[C@@H]1O[C@H](COP(=O)([O-])OP(=O)([O-])[O-])[C@@H](O)[C@H]1O

The same reaction in each source database:
- BiGG PIP4K_EPA_PALM_c (Phosphatidylinositol 4-kinase (20:5(5Z,8Z,11Z,14Z,17Z)/16:0)): ADP C10H12N5O10P2 + H+ + 1-Phosphatidyl-1D-myo-inositol 4-phosphate(20:5(5Z,8Z,11Z,14Z,17Z)/16:0) = ATP C10H12N5O13P3 + Phosphatidylinositol(20:5(5Z,8Z,11Z,14Z,17Z)/16:0)
